Staphylococcus aureus N315 (BioModels MODEL2007150001): Ether lipid metabolism
Organism: Staphylococcus aureus
2 reactions.
The model assigns no subsystems; reactions are grouped by the KEGG pathway of their KEGG reaction, so a group may be only a fragment of its pathway.

1. Acetyl-CoA:1-alkyl-sn-glycero-3-phosphate 2-O-acetyltransferase, EC 2.3.1.-
   Acyl-CoA + 1-Alkyl-sn-glycero-3-phosphate <-> CoA + 2-Acyl-1-alkyl-sn-glycero-3-phosphate  (cytosol)

2. rxn07260, EC 3.1.3.-
   2-Acyl-1-(1-alkenyl)-sn-glycero-3-phosphate + H2O <-> 1-Alkenyl-2-acylglycerol + Orthophosphate  (cytosol)